Compound: D-allo-Isoleucine
KEGG compound C21092

Properties
- Formula: C6H13NO2
- Exact mass: 131.0946
- Mol weight: 131.17

Reactions
- L-Isoleucine <=> D-allo-Isoleucine (R11078, EC 5.1.1.21)

Cross-references
- CAS: 1509-35-9
- PubChem: 310920473
- PDB-CCD: 28J[PDBj]
